Disease: Brooke-Spiegler syndrome
KEGG disease H00827
Category: Neoplasm

Brooke-Spiegler syndrome (BRSS) is an inherited disease characterized by multiple tumors of tissues derived from folliculo-sebaceous-apocrine unit, including cylindromas, trichoepitheliomas, and/or spiradenomas. It is an autosomal dominant condition.

[Genes]
* CYLD (CYLD lysine 63 deubiquitinase)

[Pathways]
* RIG-I-like receptor signaling pathway (hsa04622)
* C-type lectin receptor signaling pathway (hsa04625)
* NF-kappa B signaling pathway (hsa04064)
* Necroptosis (hsa04217)
* Osteoclast differentiation (hsa04380)

[Networks]
* Necroptosis (nt06527)

[Classification]
* Human diseases in ICD-11 classification > 02 Neoplasms > Benign neoplasms, except of lymphoid, haematopoietic, central nervous system or related tissues > Benign neoplasms except of mesenchymal origin > Benign cutaneous neoplasms > 2F22  Benign neoplasms of epidermal appendages
* Pathway-based classification of diseases > Cellular processes > nt06527  Necroptosis

[Cross-references]
* ICD-11: 2F22
* MeSH: C536611
* OMIM: 605041

[References]
* Kazakov DV. Brooke-Spiegler Syndrome and Phenotypic Variants: An Update. Head Neck Pathol 10:125-30 (2016) doi:10.1007/s12105-016-0705-x
* Blake PW and Toro JR. Update of cylindromatosis gene (CYLD) mutations in Brooke-Spiegler syndrome: novel insights into the role of deubiquitination in cell signaling. Hum Mutat 30:1025-36 (2009) PMID:19462465 [CYLD]
